Curated chemical-gene interactions, Comparative Toxicogenomics Database
Organism: organism not stated

The compound binds to protein:
- HTR1A (PMID 2462161)

Interactions in context:
- the compound binds to and results in decreased activity of ADRB1 protein (PMID 2205704)
- the compound binds to and results in decreased activity of ADRB2 protein (PMID 2205704)
- the compound binds to and results in decreased activity of HTR1A protein (PMID 15542624, 8386235, 8887967)
- the compound inhibits the reaction [8-Hydroxy-2-(di-n-propylamino)tetralin binds to HTR1A protein] (PMID 2462161)
- the compound binds to and results in decreased activity of HTR1B protein (PMID 15542624, 8386235, 8887967)

Effects on cell and tissue processes:
- the compound inhibits the reaction [2,2'-azobis(2-amidinopropane) results in increased membrane lipid catabolic process] (PMID 7767939)

Compound: Pindolol (MeSH D010869)
